SNX1: innate immunity interactions
Curated in InnateDB. Organism: Homo sapiens.

SNX1 physically associates with ADRB2 (physical association). pull down, PMID 15452121
SNX1 physically associates with AVPR2 (physical association). pull down, PMID 15452121
SNX1 physically associates with CHRM1 (physical association). pull down, PMID 15452121
SNX1 physically associates with CHRM4 (physical association). pull down, PMID 15452121
SNX1 physically associates with CHRM5 (physical association). pull down, PMID 15452121
SNX1 physically associates with OXTR (physical association). pull down, PMID 15452121
SNX1 physically associates with Oprd1 (physical association). pull down, PMID 15452121
SNX1 physically associates with TACR1 (physical association). pull down, PMID 15452121
SNX1 physically associates with TACR2 (physical association). pull down, PMID 15452121
SNX1 physically associates with TACR3 (physical association). pull down, PMID 15452121